MNXR132266: subtilisin

Reaction: Benzyloxycarbonyl-Ala-Leu + 4-nitroaniline = Benzyloxycarbonyl-Ala-Leu-p-nitroanilide + H2O
Not balanced or not checked.
Compounds:
- Benzyloxycarbonyl-Ala-Leu (MNXM167180; sabiorkM:29231)
- 4-nitroaniline (MNXM2087; chebi:17064), C6H6N2O2, charge 0, SMILES NC1=CC=C([N+](=O)[O-])C=C1
- Benzyloxycarbonyl-Ala-Leu-p-nitroanilide (MNXM167182; sabiorkM:29232)
- H2O (WATER; mnx:WATER), H2O, charge 0, SMILES [H]O[H]
EC numbers: 3.4.21.62 (subtilisin)

The same reaction in each source database:
- SABIO-RK 13715: H2O + Benzyloxycarbonyl-Ala-Leu-p-nitroanilide = 4-Nitroaniline + Benzyloxycarbonyl-Ala-Leu
